Automatic matches of the figure's words to Homo sapiens gene names (unchecked): THOP1, LINC00273, TOP1, TOP1MT, TOP3A, TOP3B, TOP2A, TOP2B, CLN3, IFNK, IFNW1, IFNA1, IFNA2, IFNA4, IFNA5, IFNA6, IFNA7, IFNA8, IFNA10, IFNA13, IFNA14, IFNA16, IFNA17, IFNA21, IFNB1, ERVW-4, TRA-TGC7-1, PPT2, PPT2-EGFL8, ACP2, ARSA, LPO, SYNPR, HLA-C, HLA-F, GTF2H4, NAGPA, CTNS, GBP2, ERCC3, SLC5A6, MOCS3, PPCDC, MX1, FPGS, COASY, GPHN, PPCS, PPP1R14B, TAF1B, SLC2A3, NMNAT2, NFS1, RNF34, CNTN3, CSH1, ITPRID2, MYOZ2, SLAMF7

Caption: HHcy-altered network derived from the inversely correlated SDE miRNA-mRNA pairs (Cytoscape). HHcy-altered inversely correlated SDE miRNA-mRNA (P < 0.05, FC ≥ 1.50) pairs were identified in . These HHcy-altered SDE mRNA were used for the development of networks using ClueGo v2.5.4 and CluePedia v1.5.4 applications in Cytoscape v3.7.1 software. These networks are consistent with those in , . A. Network of HHcy-activated pathways (from HHcy-altered SDE inversely correlated miRNA-mRNA pairs). B. Network of 3 HHcy-activated pathways. C. Network of HHcy-suppressed pathways (from HHcy-altered SDE inversely correlated miRNA-mRNA pairs). D. Network of 4 HHcy-suppressed pathways. Sphere colors in A/B indicate different functional groups. The yellow spheres with red borders represent a match with the pathways terms identified in . Sphere size proportionally reflects strength of association to the pathway with SDE genes. Thicker network edges represent stronger associations, small dots with red labeling are representative SDE genes. The names and the statistical details for HHcy-altered SDE mRNA are listed in . The relevant functional groups are highlighted with red frame. Abbreviations: HHcy, hyperhomocysteinemia; miRNA, microRNA; mRNA, messenger RNA; SDE, significantly differentially expressed. (For interpretation of the references to color in this figure legend, the reader is referred to the Web version of this article.)
Paper: Molecular processes mediating hyperhomocysteinemia-induced metabolic reprogramming, redox regulation and growth inhibition in endothelial cells. Michael Jan, et al. Redox Biol. 2021 Sep;45:102018. PMC8282538, F6a
Pathway figure: Molecular processes mediating hyperhomocysteinemia-induced metabolic reprogramming, redox regulation and growth inhibition in endothelial cells
